Reaction: an insulin-like growth factor-binding protein 5 = 2 Peptides
Not balanced or not checked.

The same reaction in each source database:
- ModelSEED: IGFBP5 = 2 Peptides

Names: pappalysin-1; RXN-11692.c; insulin-like growth factor binding protein-4 protease; pregnancy-associated plasma protein-A
EC numbers: 3.4.24.79 (pappalysin-1)
Source identifiers: ModelSEED rxn22054
MetaNetX MNXR176140
